Drug: Variotin (JAN)
KEGG drug D01458
Also called: Pecilocin (INN)

## Properties
Formula: C17H25NO3
Exact mass: 291.1834
Mol weight: 291.38
Source: Paecilomyces varioti var. antibioticus

## Efficacy
Antibiotic, Antifungal

## Classification
Anatomical Therapeutic Chemical (ATC) classification > D DERMATOLOGICALS > D01 ANTIFUNGALS FOR DERMATOLOGICAL USE > D01A ANTIFUNGALS FOR TOPICAL USE > D01AA Antibiotics > D01AA04 Pecilocin
Antimicrobials > Antifungals > Cell membrane function inhibitor > Polyene macrolide
Antimicrobials abbreviations > Antifungals > Cell membrane function inhibitor > Polyene macrolide

## Comment
Polyene
Same as: C12905
ATC code: D01AA04

## Cross-references
CAS: 19504-77-9
PubChem: 7848521
LigandBox: D01458
NIKKAJI: J10.972J
